Organism: Homo sapiens

Regulation collected from pathway and interaction resources:
1. Signalling regulators without a cited paper, each inhibits [this gene product]: SNCA [Wang]
2. AR (Androgen receptor) regulates transcription of [this gene product] [HTRIdb; PMID 20610535]
3. E2F4 (Transcription factor E2F4) regulates transcription of [this gene product] [HTRIdb; PMID 17531812]
4. FOXP3 (Forkhead box protein P3) regulates transcription of [this gene product] [HTRIdb; PMID 20554955]
5. hsa-miR-29b targets the mRNA of [this gene product] [ncRDeathDB; PMID 25234165]
6. hsa-miR-29b-1-5p targets the mRNA of [this gene product] [ncRDeathDB; PMID 25234165]
7. hsa-miR-29b-2* targets the mRNA of [this gene product] [ncRDeathDB; PMID 25234165]
8. Small molecules without a cited paper, each acts on [this gene product]: 11556711, 387447 [CancerDrugsDB]
9. Binding partners, no direction known: PSMA1 [HINT, Wang; PMID 31473102, 32134919, 33961781, 35271311, 35858375]; PSMA2 [HINT, Wang; PMID 31473102, 32134919, 33961781, 35271311, 35858375]; PSMA3 [HINT, Wang; PMID 31473102, 32134919, 35271311, 35858375]; PSMA4 [HINT, Wang; PMID 31473102, 32134919, 33961781, 35271311, 35858375]; PSMA5 [HINT, Wang; PMID 31473102, 32134919, 33961781, 35271311, 35858375]; PSMA6 [HINT, Wang; PMID 31473102, 32134919, 35271311, 35858375]; PSMA7 [HINT, Wang; PMID 31473102, 32134919, 33961781, 35271311, 35858375]; PSMB1 [HINT, Wang; PMID 33961781, 35271311]; PSMB2 [HINT, Wang; PMID 33961781, 35271311, 35858375]; PSMB3 [HINT, Wang; PMID 33961781, 35271311]; PSMB4 [HINT, Wang; PMID 33961781, 35271311]; PSMB5 [HINT, Wang; PMID 33961781, 35271311]; PSMB7 [HINT, Wang; PMID 33961781, 35271311]; PSMC6 [HINT, Wang; PMID 18845680, 35271311]; SEM1 [HINT, Wang; PMID 24811749, 35271311]; SEM1 [HINT, Wang; PMID 24811749, 35271311]

Intercellular roles and location: intracellular, transmembrane

Target: PSME4
Identifier: Q14997
Protein name: Proteasome activator complex subunit 4